Pathway figure: Tumor-cell-intrinsic roles of Yap/Taz in regulating tumor immunity
Paper: The Complex Entanglement of Hippo-Yap/Taz Signaling in Tumor Immunity. Shannon M. White, et al. Oncogene. ;38(16):2899-2909. PMC7567008, F1
Candidate Homo sapiens genes, from OCR of the figure and alias matching: TAM, MST1, LATS1, LATS2
Candidate Mus musculus genes, from OCR of the figure and alias matching: Mst1, Lats1, Lats2, Caf, Em

Caption: In tumor cell, Yap and/or Taz activated through either suppression of the canonical Hippo pathway or non-canonical activating signals translocate into the nucleus and partner with the Tead family of transcription factors to promote the expression of genes including PD-L1, growth factors, cytokines, chemokines, and extracellular matrix (ECM) proteins–,–,. PD-L1 translocate onto the plasma membrane where it binds to PD-1 expressed on the surface of cytotoxic T cells (CTLs), and directly inactivates CTLs. Moreover, tumor cells release Yap/Taz-induced growth factors, cytokines and chemokines, orchestrating an immune suppressive TME that activates and recruits tumor-associated macrophage (TAM), myeloid-derived suppressor cell (MDSC), regulatory T cells (Treg), and cancer-associated fibroblast (CAF), indirectly suppressing CTLs.
